Consistency Analysis of Genome-Scale Models of Bacterial Metabolism: A Metamodel Approach
Consistency Analysis of Genome-Scale Models of Bacterial Metabolism: A Metamodel Approach. Miguel Ponce-de-Leon, et al. PLoS One. 2015;10(12):e0143626. PMC4668087, Fig 2

a) The siroheme biosynthetic pathway in prokaryotes. b) The biotin biosynthetic pathway from pimelate; yellow colored metabolites indicate root deadends. Numbers in brackets refer to the total number of GSMs in which the reactions were found blocked and present, respectively. Metabolite abbreviations can be found in .
